FLNB-AS1 (Homo sapiens): relations recorded in Comparative Toxicogenomics Database
Pathway Commons computed the links between genes from records about chemicals. Many just mean that two genes share a chemical or a treatment in the cited papers.

FLNB-AS1 controls expression of FLNB [PMID 33656867].
FLNB-AS1 is affected by hydroxyl [PMID 33656867]; ozone [PMID 33656867]; sodium arsenite [PMID 34032870].